EC 1.18.1.3: ferredoxin-NAD+ reductase (BRENDA) (part 2 of 2)
Reaction: 2 reduced [2Fe-2S] ferredoxin + NAD+ + H+ = 2 oxidized [2Fe-2S] ferredoxin + NADH

Purification:
- Blue-sepharose column chromatography; Acidovorax sp. KKS102 [Nishizawa 2014]
- electron-transfer component XylA; Pseudomonas putida [Shaw 1992]
- NADH-ferredoxin oxidoreductase component of biphenyl 2,3-dioxygenase; Pseudomonas sp. [Broadus 1998]
- NADH-ferredoxinNAP reductase component of naphthalene dioxygenase; Pseudomonas sp. [Haigler 1990]
- recombinant BphA4 under aerobic conditions from Escherichia coli JM109 cells by anion exchange and adsorption chromatography, and ultrafiltration; Acidovorax sp. [Senda 2007]
- recombinant enzyme from Escherichia col strain BL21(DE3) by repeated anion exchange chromatography, using a linear gradient of NaCl in 20 mM HEPES buffer, pH 7.0, for elution, followed by gel filtration and ultrafiltration; Rhodopseudomonas palustris [Peng 2007]
- recombinant His-tagged RedIIA from Escherichia coli strain BL21(DE3) by metal affinity chromatography and gel filtration; Novosphingobium sp. [Umeda 2010]
- recombinant protein; Mycobacterium tuberculosis [Zanno 2005]

Renaturation:
- reconstitution of P450-containing mono-oxygenase using purified homologous enzyme, ferrdoxin and P450; Mycobacterium sp. [Sielaff 2005a]

Names used:
- the enzyme is a member of the oxygenase-coupled NADH-dependent ferredoxin reductase family of FAD-dependent electron-transfer enzymes; Rhodopseudomonas palustris [Peng 2007]
- BphA4; Rhodopseudomonas palustris, Acidovorax sp. [Peng 2007, Senda 2007]
- BphA4 (an NADH-specific ferredoxin reductase component of biphenyl dioxygenase BphA); Acidovorax sp. KKS102 [Nishizawa 2014]
- FdR; Mycobacterium tuberculosis, Acidovorax sp. KKS102, Acinetobacter sp., Nocardia farcinica [Zanno 2005, Nishizawa 2014, Ke 2017]
- Fdx-FdR; Acinetobacter sp., Nocardia farcinica [Ke 2017]
- ferredoxin NADPH reductase; Streptomyces coelicolor [Hussain 2003]
- ferredoxin-NAD(P)H reductase; Rhodopseudomonas palustris [Peng 2007]
- ferredoxin-NAD+ reductase; Acidaminococcus fermentans [Chowdhury 2016]
- ferredoxin-NADH oxidoreductase; Novosphingobium sp. [Umeda 2010]
- ferredoxin-reductase; Rhodopseudomonas palustris [Peng 2007]
- ferredoxin/flavodoxin-NAD+ reductase; Acidaminococcus fermentans [Chowdhury 2016]
- NAD-ferredocinTOL reductase (component of toluene dioxygenase); Pseudomonas putida [Subramanian 1981]
- NADH-dependent ferredoxin reductase; Acidovorax sp., Acidovorax sp. KKS102 [Senda 2007, Nishizawa 2014]
- NADH-ferredoxin reductase; Acinetobacter sp., Nocardia farcinica [Ke 2017]
- NADH-ferredoxinNAP reductase (component of naphthalene dioxygenase multicomponent enzyme system); Pseudomonas sp. [Haigler 1990]
- palustrisredoxin reductase; Rhodopseudomonas palustris [Peng 2007]
- PuR; Rhodopseudomonas palustris [Peng 2007]
- Red; Novosphingobium sp. [Umeda 2010]
- RedIIA; Novosphingobium sp. [Umeda 2010]
- Rnf; Clostridium ljungdahlii, Acidaminococcus fermentans, Oleidesulfovibrio alaskensis [Tremblay 2012, Chowdhury 2016, Wang 2016]
- XYLA; Pseudomonas putida [Shaw 1992]
- xylM; Pseudomonas putida [Suzuki 1991]

References:
[Broadus 1998] Broadus, R.M.; Haddock, J.D. Purification and characterization of the NADH:ferredoxinBPH oxidoreductase component of biphenyl 2,3-dioxygenase from Pseudomonas sp. strain LB400 (1998), Arch. Microbiol., 170, 106-112.
[Haigler 1990] Haigler, B.E.; Gibson, D.T. Purification and properties of NADH-ferredoxinNAP reductase, a component of naphthalene dioxygenase from Pseudomonas sp. strain NCIB 9816 (1990), J. Bacteriol., 172, 457-464.
[Subramanian 1981] Subramanian, V.; Liu, T.N.; Yeh, W.K.; Narro, M.; Gibson, D.T. Purification and properties of NADH-ferredoxinTOL reductase. A component of toluene dioxygenase from Pseudomonas putida (1981), J. Biol. Chem., 256, 2723-2730.
[Zanno 2005] Zanno, A.; Kwiatkowski, N.; Vaz, A.D.; Guardiola-Diaz, H.M. MT FdR: a ferredoxin reductase from M. tuberculosis that couples to MT CYP51 (2005), Biochim. Biophys. Acta, 1707, 157-169.
[Hussain 2003] Hussain, H.A.; Ward, J.M. Ferredoxin reductase enhances heterologously expressed cytochrome CYP105D1 in Escherichia coli and Streptomyces lividans (2003), ENZYME MICROB. TECHNOL., 32, 790-800.
[Sielaff 2005a] Sielaff, B.; Andreesen, J.R. Kinetic and binding studies with purified recombinant proteins ferredoxin reductase, ferredoxin and cytochrome P450 comprising the morpholine mono-oxygenase from Mycobacterium sp. strain HE5 (2005), FEBS J., 272, 1148-1159.
[Peng 2007] Peng, Y.; Xu, F.; Bell, S.G.; Wong, L.L.; Rao, Z. Crystallization and preliminary X-ray diffraction studies of a ferredoxin reductase from Rhodopseudomonas palustris CGA009 (2007), Acta Crystallogr. Sect. F, 63, 422-425.
[Senda 2007] Senda, M.; Kishigami, S.; Kimura, S.; Senda, T. Crystallization and preliminary X-ray analysis of the electron-transfer complex of Rieske-type [2Fe-2S] ferredoxin and NADH-dependent ferredoxin reductase derived from Acidovorax sp. strain KKS102 (2007), Acta Crystallogr. Sect. F, 63, 520-523.
[Umeda 2010] Umeda, T.; Katsuki, J.; Ashikawa, Y.; Usami, Y.; Inoue, K.; Noguchi, H.; Fujimoto, Z.; Yamane, H.; Nojiri, H. Crystallization and preliminary X-ray diffraction studies of a ferredoxin reductase component of carbazole 1,9a-dioxygenase from Novosphingobium sp. KA1 (2010), Acta Crystallogr. Sect. F, 66, 712-714.
[Tremblay 2012] Tremblay, P.L.; Zhang, T.; Dar, S.A.; Leang, C.; Lovley, D.R. The Rnf complex of Clostridium ljungdahlii is a proton-translocating ferredoxin:NAD+ oxidoreductase essential for autotrophic growth (2012), mBio, 4, e00406.
[Nishizawa 2014] Nishizawa, A.; Harada, A.; Senda, M.; Tachihara, Y.; Muramatsu, D.; Kishigami, S.; Mori, S.; Sugiyama, K.; Senda, T.; Kimura, S. Complete pyridine-nucleotide-specific conversion of an NADH-dependent ferredoxin reductase (2014), Biochem. J., 462, 257-265 .
[Shaw 1992] Shaw, J.; Harayama, S. Purification and characterisation of the NADH acceptor reductase component of xylene monooxygenase encoded by the TOL plasmid pWWO of Pseudomonas putida mt-2 (1992), Eur. J. Biochem., 209, 51-61 .
[Suzuki 1991] Suzuki, M.; Hayakawa, T.; Shaw, J.; Rekik, M.; Harayama, S. Primary structure of xylene monooxygenase Similarities to and differences from the alkane hydroxylation system (1991), J. Bacteriol., 173, 1690-1695 .
[Chowdhury 2016] Chowdhury, N.P.; Klomann, K.; Seubert, A.; Buckel, W. Reduction of flavodoxin by electron bifurcation and sodium ion-dependent reoxidation by NAD+ catalyzed by ferredoxin-NAD+ reductase (Rnf) (2016), J. Biol. Chem., 291, 11993-12002 .
[Wang 2016] Wang, L.; Bradstock, P.; Li, C.; McInerney, M.J.; Krumholz, L.R. The role of Rnf in ion gradient formation in Desulfovibrio alaskensis (2016), PeerJ, 4, e1919 .
[Ke 2017] Ke, X.; Ding, G.; Ma, B.; Liu, Z.; Zhang, J.; Zheng, Y. Characterization of a novel CYP51 from Rhodococcus triatomae and its NADH-ferredoxin reductase-coupled application in lanosterol 14alpha-demethylation (2017), Process Biochem., 62, 59-68 .